One subsystem of OptFlux repository model iWV1314, a genome-scale metabolic model of an organism that the file does not name: 47 reactions and 40 genes.

- NAD(+)_C21H27N7O14P2 + formate_CH2O2 → NADH_C21H29N7O14P2 + CO2_CO2 in the mitochondria. NAD-dependent formate dehydrogenase (EC 1.2.1.2), encoded by AO090701000046 and AO090010000579.
- NAD(+)_C21H27N7O14P2 + H2O_H2O + acetaldehyde_C2H4O → NADH_C21H29N7O14P2 + acetate_C2H4O2 in the mitochondria. NAD-dependent aldehyde dehydrogenase (EC 1.2.1.3), encoded by AO090009000417.
- coenzyme A_C21H36N7O16P3S + ATP_C10H16N5O13P3 + acetate_C2H4O2 → diphosphate_H4O7P2 + acetyl-CoA_C23H38N7O17P3S + AMP_C10H14N5O7P in the mitochondria. Acetyl-coenzyme A synthetase (EC 6.2.1.1), encoded by AO090003001112.
- H2O_H2O + acetyl-CoA_C23H38N7O17P3S → coenzyme A_C21H36N7O16P3S + acetate_C2H4O2 in the mitochondria. Acetyl-CoA hydrolase (EC 3.1.2.1), encoded by AO090005000588.
- ADP_C10H15N5O10P2 + acetyl phosphate_C2H5O5P ⇌ ATP_C10H16N5O13P3 + acetate_C2H4O2 in the mitochondria. Acetate kinase (EC 2.7.2.1), encoded by AO090003000624.
- ATP_C10H16N5O13P3 + pyruvate_C3H4O3 + HCO3_CH2O3 → ADP_C10H15N5O10P2 + phosphate_H3O4P + oxaloacetate_C4H4O5 in the mitochondria. Pyruvate carboxylase (EC 6.4.1.1), encoded by AO090701000666.
- acetate_C2H4O2 + coenzyme A_C21H36N7O16P3S + ATP_C10H16N5O13P3 → acetyl-CoA_C23H38N7O17P3S + AMP_C10H14N5O7P + diphosphate_H4O7P2 in the peroxisome. Acetyl-coenzyme A synthetase (EC 6.2.1.1), encoded by AO090003001112.
- 2 ferricytochrome c + (S)-lactate_C3H6O3 → 2 ferrocytochrome c + pyruvate_C3H4O3 in the mitochondria. Lactic acid dehydrogenase (EC 1.1.2.3), encoded by AO090102000252.
- NADP(+)_C21H28N7O17P3 + (S)-malate_C4H6O5 → NADPH_C21H30N7O17P3 + pyruvate_C3H4O3 + CO2_CO2 in the mitochondria. NADP-dependent malic enzyme (EC 1.1.1.40), encoded by AO090011000876.
- NAD(+)_C21H27N7O14P2 + H2O_H2O + (S)-lactaldehyde_C3H6O2 → NADH_C21H29N7O14P2 + (R)-lactate_C3H6O3 in the mitochondria. Lactaldehyde dehydrogenase (EC 1.2.1.22), encoded by AO090023000697.
- 2 ferricytochrome c + (R)-lactate_C3H6O3 → 2 ferrocytochrome c + pyruvate_C3H4O3 in the mitochondria. D-Lactate dehydrogenase (cytochrome) (EC 1.1.2.4), encoded by AO090020000315.
- 2 ferricytochrome c + (R)-lactate_C3H6O3 → 2 ferrocytochrome c + pyruvate_C3H4O3 in the mitochondria. D-Lactate dehydrogenase (cytochrome) (EC 1.1.2.4), encoded by AO090010000369.
- 2 ferricytochrome c + (R)-lactate_C3H6O3 → 2 ferrocytochrome c + pyruvate_C3H4O3 in the mitochondria. D-Lactate dehydrogenase (cytochrome) (EC 1.1.2.4), encoded by AO090038000632.
- 2 ferricytochrome c + (R)-lactate_C3H6O3 → 2 ferrocytochrome c + pyruvate_C3H4O3 in the mitochondria. D-Lactate dehydrogenase (cytochrome) (EC 1.1.2.4), encoded by AO090003001006.
- glycerone phosphate_C3H7O6P → phosphate_H3O4P + methylglyoxal_C3H4O2 in the cytosol. Methylglyoxal synthase (EC 4.2.3.3), encoded by ZY097848.
- methylglyoxal_C3H4O2 + glutathione_C10H17N3O6S ⇌ (R)-S-lactoylglutathione_C13H21N3O8S in the cytosol. Lactoylglutathione lyase (EC 4.4.1.5), encoded by AO090026000258.
- H2O_H2O + (R)-S-lactoylglutathione_C13H21N3O8S → (R)-lactate_C3H6O3 + glutathione_C10H17N3O6S in the cytosol. Hydroxyacylglutathione hydrolase (EC 3.1.2.6), encoded by AO090120000408.
- pyruvate_C3H4O3 + NADH_C21H29N7O14P2 ⇌ (R)-lactate_C3H6O3 + NAD(+)_C21H27N7O14P2 in the cytosol. D-lactate dehydrogenase (EC 1.1.1.28), encoded by AO090023000577.
- NAD(+)_C21H27N7O14P2 + formate_CH2O2 → NADH_C21H29N7O14P2 + CO2_CO2 in the cytosol. NAD-dependent formate dehydrogenase (EC 1.2.1.2), encoded by AO090701000046 and AO090010000579.
- NAD(+)_C21H27N7O14P2 + methanol_CH4O ⇌ formaldehyde_CH2O + NADH_C21H29N7O14P2 in the cytosol. NAD-dependent alcohol dehydrogenase (EC 1.1.1.1), encoded by AO090005000125.
- NAD(+)_C21H27N7O14P2 + methanol_CH4O ⇌ formaldehyde_CH2O + NADH_C21H29N7O14P2 in the cytosol. NAD-dependent alcohol dehydrogenase (EC 1.1.1.1), encoded by AO090012000375.
- NAD(+)_C21H27N7O14P2 + methanol_CH4O ⇌ formaldehyde_CH2O + NADH_C21H29N7O14P2 in the cytosol. NAD-dependent alcohol dehydrogenase (EC 1.1.1.1), encoded by AO090009000634.
- NAD(+)_C21H27N7O14P2 + methanol_CH4O ⇌ formaldehyde_CH2O + NADH_C21H29N7O14P2 in the cytosol. NAD-dependent alcohol dehydrogenase (EC 1.1.1.1), encoded by AO090038000108.
- NAD(+)_C21H27N7O14P2 + methanol_CH4O ⇌ formaldehyde_CH2O + NADH_C21H29N7O14P2 in the cytosol. NAD-dependent alcohol dehydrogenase (EC 1.1.1.1), encoded by AO090003001407.
- formaldehyde_CH2O + glutathione_C10H17N3O6S ⇌ S-(hydroxymethyl)glutathione_C11H19N3O7S in the cytosol. S-(hydroxymethyl)glutathione synthase (EC 4.4.1.22), no gene assigned.
- S-(hydroxymethyl)glutathione_C11H19N3O7S + NAD(+)_C21H27N7O14P2 → NADH_C21H29N7O14P2 + S-formylglutathione_C11H17N3O7S in the cytosol. S-(hydroxymethyl)glutathione dehydrogenase (EC 1.1.1.284), encoded by AO090701000373.
- H2O_H2O + S-formylglutathione_C11H17N3O7S ⇌ glutathione_C10H17N3O6S + formate_CH2O2 in the cytosol. Esterase (EC 3.1.2.12), encoded by AO090005000277.
- methylglyoxal_C3H4O2 + glutathione_C10H17N3O6S ⇌ (R)-S-lactoylglutathione_C13H21N3O8S in the cytosol. Lactoylglutathione lyase (EC 4.4.1.5), encoded by AO090003000140.
- H2O_H2O + acetaldehyde_C2H4O + NAD(+)_C21H27N7O14P2 → NADH_C21H29N7O14P2 + acetate_C2H4O2 in the cytosol. NAD-dependent aldehyde dehydrogenase (EC 1.2.1.3), encoded by AO090023000467.
- ATP_C10H16N5O13P3 + coenzyme A_C21H36N7O16P3S + acetate_C2H4O2 → AMP_C10H14N5O7P + acetyl-CoA_C23H38N7O17P3S + diphosphate_H4O7P2 in the cytosol. Acetyl-coenzyme A synthetase (EC 6.2.1.1), encoded by AO090003001112.
- H2O_H2O + acetyl-CoA_C23H38N7O17P3S → coenzyme A_C21H36N7O16P3S + acetate_C2H4O2 in the cytosol. Acetyl-CoA hydrolase (EC 3.1.2.1), encoded by AO090005000588.
- H2O_H2O + acetaldehyde_C2H4O + NAD(+)_C21H27N7O14P2 → NADH_C21H29N7O14P2 + acetate_C2H4O2 in the cytosol. NAD-dependent aldehyde dehydrogenase (EC 1.2.1.3), encoded by ZY087055.
- H2O_H2O + acetaldehyde_C2H4O + NAD(+)_C21H27N7O14P2 → NADH_C21H29N7O14P2 + acetate_C2H4O2 in the cytosol. NAD-dependent aldehyde dehydrogenase (EC 1.2.1.3), encoded by AO090009000417.
- H2O_H2O + acetaldehyde_C2H4O + NAD(+)_C21H27N7O14P2 → NADH_C21H29N7O14P2 + acetate_C2H4O2 in the cytosol. NAD-dependent aldehyde dehydrogenase (EC 1.2.1.3), encoded by AO090001000162.
- (S)-lactate_C3H6O3 + NAD(+)_C21H27N7O14P2 → pyruvate_C3H4O3 + NADH_C21H29N7O14P2 in the cytosol. L-lactate dehydrogenase (EC 1.1.1.27), encoded by AO090023000871.
- pyruvate_C3H4O3 + ATP_C10H16N5O13P3 + HCO3_CH2O3 → phosphate_H3O4P + ADP_C10H15N5O10P2 + oxaloacetate_C4H4O5 in the cytosol. Pyruvate carboxylase (EC 6.4.1.1), encoded by AO090023000801.
- pyruvate_C3H4O3 → acetaldehyde_C2H4O + CO2_CO2 in the cytosol. Pyruvate decarboxylase (EC 4.1.1.1), encoded by AO090124000047.
- H2O_H2O + acetaldehyde_C2H4O + NADP(+)_C21H28N7O17P3 → NADPH_C21H30N7O17P3 + acetate_C2H4O2 in the cytosol. NADP-dependent aldehyde dehydrogenase (EC 1.2.1.5), encoded by AO090009000222.
- methylglyoxal_C3H4O2 + NADPH_C21H30N7O17P3 ⇌ (R)-lactaldehyde_C3H6O2 + NADP(+)_C21H28N7O17P3 in the cytosol. NADP-dependent methylglyoxal reductase (EC 1.1.1.283), encoded by AO090010000424.
- H2O_H2O + (R)-lactaldehyde_C3H6O2 + NAD(+)_C21H27N7O14P2 → NADH_C21H29N7O14P2 + (R)-lactate_C3H6O3 in the cytosol. Lactaldehyde dehydrogenase (EC 1.2.1.22), encoded by AO090023000697.
- H2O_H2O + (R)-lactaldehyde_C3H6O2 + NAD(+)_C21H27N7O14P2 → NADH_C21H29N7O14P2 + (R)-lactate_C3H6O3 in the cytosol. Lactaldehyde dehydrogenase (EC 1.2.1.22), encoded by AO090026000741.
- (S)-malate_C4H6O5 + NADP(+)_C21H28N7O17P3 → pyruvate_C3H4O3 + NADPH_C21H30N7O17P3 + CO2_CO2 in the cytosol. NADP-dependent malic enzyme (EC 1.1.1.40), encoded by AO090038000621.
- pyruvate_C3H4O3 → acetaldehyde_C2H4O + CO2_CO2 in the cytosol. Pyruvate decarboxylase (EC 4.1.1.1), encoded by AO090010000261.
- pyruvate_C3H4O3 → acetaldehyde_C2H4O + CO2_CO2 in the cytosol. Pyruvate decarboxylase (EC 4.1.1.1), encoded by AO090011000272.
- pyruvate_C3H4O3 → acetaldehyde_C2H4O + CO2_CO2 in the cytosol. Pyruvate decarboxylase (EC 4.1.1.1), encoded by AO090012000752.
- pyruvate_C3H4O3 → acetaldehyde_C2H4O + CO2_CO2 in the cytosol. Pyruvate decarboxylase (EC 4.1.1.1), encoded by AO090003000661.
- (S)-malate_C4H6O5 + NAD(+)_C21H27N7O14P2 → pyruvate_C3H4O3 + NADH_C21H29N7O14P2 + CO2_CO2 in the cytosol. NADP-dependent malic enzyme (EC 1.1.1.38), encoded by AO090038000621.

Subsystem: Pyruvate metabolism